A KEGG ortholog group

## Functional classification
KEGG Orthology (KO) > Brite Hierarchies > Protein families: signaling and cellular processes > Transporters
Transporters > Other transporters > Electrochemical potential-driven transporters

The ortholog described above: phosphate transporter
KEGG ortholog K14430
Symbol: PHO87_91

## Genes in model organisms
Saccharomyces cerevisiae (budding yeast): PHO87, PHO90, PHO91
Schizosaccharomyces pombe (fission yeast): plt1

## Cross-references
COG: COG0471 COG5408
TC: 2.A.47.2

## References
Ghillebert R et al. Differential roles for the low-affinity phosphate transporters Pho87 and Pho90 in Saccharomyces cerevisiae. Biochem J 434:243-51 (2011) PMID:21143198
Popova Y et al. Transport and signaling through the phosphate-binding site of the yeast Pho84 phosphate transceptor. Proc Natl Acad Sci U S A 107:2890-5 (2010) PMID:20133652
